SynGO synapse annotation of Vdac1
Organism: Rattus norvegicus
Type: Gene Ontology causal activity model
Rationale: From the Results section: "We further characterized the proteins contained in the immunoisolated active zone by western blot analysis following 2-dimensional BAC/SDS-PAGE." (...) "Other proteins identified included (...) and the ion channel VDAC1." "Proteins of the presynaptic active zone were separated by SDS-PAGE and 1 mm gel slices were trypsinized and subjected to nanoLC ESI MS/MS." (...) "Combining the nanoLC ESI MS/MS data with those obtained by western blotting and MALDI-TOF-MS (Table S2) we identified a total of 240 different proteins (Table 1)." 27/3/2018 Pim - Based on the known transmembrane topology of the protein, the "integral component of ... membrane" term was chosen.. Experimental description: From M&M section: "Three- to four-weeks-old male Wistar-rats weighing 150-225 g were obtained from Harlan-Winkelmann (Borchen, Germany) or from in house breeding."

Annotated activities:
1. activity of Vdac1 [cell fractionation, immunodetection assay, mass spectrometry, qualitative western immunoblotting: PMID 19187093]
   occurs in: presynaptic active zone membrane (part of brain) [PMID 19187093]

Gene products: Vdac1